Candidate Homo sapiens genes, from OCR of the figure and alias matching: NFKBIA, TNF, CCL13, EGR1, GNAS, ATP1A1, SLC2A1, SLC37A4

Caption: Signalling pathway links were generated through the use of Ingenuity Pathways Analysis (Ingenuity® Systems, www.ingenuity.com).
Paper: Determining Signalling Nodes for Apoptosis by a Genetic High-Throughput Screen. Bevan Lin, et al. PLoS One. 2011;6(9):e25023. PMC3178610, F5
Pathway figure: Determining Signalling Nodes for Apoptosis by a Genetic High-Throughput Screen
